Organism: Escherichia coli K-12 MG1655
Source: ECMDB

Proteins:
Acetate kinase (ackA, b2296, P0A6A3); Alpha-ketoglutarate-dependent taurine dioxygenase (tauD, b0368, P37610); Gamma-glutamyltranspeptidase (ggt, b3447, P18956); Glutamate decarboxylase alpha (gadA, b3517, P69908); Glutamate decarboxylase beta (gadB, b1493, P69910); Phosphate acetyltransferase (pta, b2297, P0A9M8)

Metabolites:
3-Sulfinoalanine; 5-L-Glutamyl-taurine; ADP; Acetic acid; Acetyl-CoA; Acetylphosphate; Adenosine triphosphate; Aminoacetaldehyde; Carbon dioxide; Coenzyme A; Cysteic acid; Hypotaurine; L-Alanine; L-Cysteine; L-Glutamate; Oxoglutaric acid; Oxygen; Phosphate; Pyruvic acid; Succinic acid; Sulfite; Taurine; alpha-Ketoglutarate; gamma-Aminobutyric acid

Reactions of these enzymes among the pathway's metabolites:
1. Cysteic acid => Taurine + Carbon dioxide; enzyme: Glutamate decarboxylase alpha (gadA), Glutamate decarboxylase beta (gadB)

Pathway: Taurine and hypotaurine metabolism (ec00430)